Pathway figure: ADSCs promote functional recovery after spinal cord injury by activating the TGFB1/Smad3/PLOD2 signaling pathway
Paper: Adipose-derived stromal cells improve functional recovery after spinal cord injury through TGF-β1/Smad3/PLOD2 pathway activation. Fang Li, et al. Aging (Albany NY). 2021 Feb 15;13(3):4370-4387. PMC7906172, F9
Text mining of the figure suggests these Homo sapiens genes: TGFBR2, TGFBR1, SMAD2, SMAD3, SMAD4, PLOD2

Caption: ADSCs promote functional recovery after spinal cord injury by activating the TGF-β1/Smad3/PLOD2 signaling pathway. The TGF-β1 complex phosphorylates Smad2/3, which bind to Smad4 and translocate to the nucleus to promote the expression of PLOD2. PLOD2 upregulation creates a favorable environment for neuronal survival and axonal regeneration, limiting also glial scar formation.
